# NUAK1

Organism: Mus musculus
Source: iPTMnet
Note: the organism is that of the substrates

Substrates (phosphorylation sites) (4):
- Trp53 (transformation related protein 53): S18 (UniProt); PMID 15195100
- Cdkn1a (cyclin dependent kinase inhibitor 1A): S141 (UniProt); S78 (UniProt); PMID 25329316
- Ppp1r12a (protein phosphatase 1, regulatory subunit 12A): S445 (UniProt); PMID 17242355
- Lats1 (large tumor suppressor): S463 (UniProt); PMID 17242355
